# RERE
Organism: Homo sapiens
Identifier: Q9P2R6
Protein name: Arginine-glutamic acid dipeptide repeats protein

Regulation collected from pathway and interaction resources:
1. Signalling regulators without a cited paper, each activates RERE: ACSM3 [Cui2007, Wang]
2. CEBPA (CCAAT/enhancer-binding protein alpha) regulates transcription of RERE [PAZAR, ReMap, DoRothEA confidence B; PMID 20219941]
3. CTCF (Transcriptional repressor CTCF) regulates transcription of RERE [PAZAR, ReMap, DoRothEA confidence B; PMID 21795385]
4. E2F1 (Transcription factor E2F1) regulates transcription of RERE [PAZAR, ReMap, DoRothEA confidence B; PMID 21310950]
5. ESR1 (Estrogen receptor) regulates transcription of RERE [HTRIdb, PAZAR, ReMap, DoRothEA confidence B; PMID 18414489]
6. ESR2 (Estrogen receptor beta) regulates transcription of RERE [PAZAR; PMID 21235772]
7. ETS1 (Protein C-ets-1) regulates transcription of RERE [PAZAR, ReMap, DoRothEA confidence B; PMID 20019798]
8. FOXP3 (Forkhead box protein P3) regulates transcription of RERE [HTRIdb; PMID 20554955]
9. GATA2 (Endothelial transcription factor GATA-2) regulates transcription of RERE [PAZAR, ReMap, DoRothEA confidence B; PMID 21808000]
10. HIF1A (Hypoxia-inducible factor 1-alpha) regulates transcription of RERE [PAZAR, ReMap, DoRothEA confidence B; PMID 21447827]
11. HNF4A (Hepatocyte nuclear factor 4-alpha) regulates transcription of RERE [PAZAR, ReMap, DoRothEA confidence B; PMID 21646355]
12. MITF (Microphthalmia-associated transcription factor) regulates transcription of RERE [ARACNe-GTEx, PAZAR, ReMap, DoRothEA confidence B; PMID 21258399]
13. SMARCA4 (SWI/SNF-related matrix-associated actin-dependent regulator of chromatin subfamily A member 4) regulates transcription of RERE [PAZAR; PMID 19505939]
14. TAL1 (T-cell acute lymphocytic leukemia protein 1) regulates transcription of RERE [PAZAR, ReMap, DoRothEA confidence B; PMID 21795385]
15. hsa-miR-200b-3p targets the mRNA of RERE [miRTarBase, miRecords; PMID 17923093]
16. hsa-miR-429 targets the mRNA of RERE [miRTarBase, miRecords; PMID 17923093]
17. Binding partners, no direction known: ALG13 [HPRD, SPIKE; PMID 16713569, 17145710]; CBFA2T2 [HPRD, SPIKE; PMID 16713569]; ECM1 [HPRD, SPIKE; PMID 16713569]; EFEMP1 [HPRD, SPIKE; PMID 16713569]; EFEMP2 [HPRD, SPIKE; PMID 16713569]; EHMT2 [DOMINO, SPIKE; PMID 18451879]; HDAC1 [BioGRID, HINT; PMID 17150957, 23752268, 26496610, 33961781]; KAT6A [HPRD, SPIKE; PMID 16713569]; KRTAP4-12 [HPRD, SPIKE; PMID 16713569]; PLSCR1 [HPRD, SPIKE; PMID 16713569]; PRRC2A [HPRD, SPIKE; PMID 16713569]; PSMA3 [HPRD, SPIKE; PMID 16713569]; RBFOX2 [HPRD, SPIKE; PMID 16713569]; TRIM22 [HPRD, SPIKE; PMID 16713569]; TRIP6 [HPRD, SPIKE; PMID 11782456, 16713569]; ZMYND8 [HPRD, SPIKE; PMID 16713569]

Intercellular roles and location: intracellular